Tricarboxylic acid cycle in Burkholderia pseudomallei (strain 1106a)

Class: Carbohydrate metabolism

Sub-pathway: succinate from succinyl-CoA (ligase route)
Step 1 of 1: Succinate--CoA ligase [ADP-forming] subunit beta, gene sucC (BURPS1106A_0817), UniProt A3NRX7, EC 6.2.1.5
  succinyl-CoA + ADP + phosphate => succinate + ATP + CoA [RHEA:17661]
  succinyl-CoA + GDP + phosphate => GTP + succinate + CoA [RHEA:22120]
  Cofactors: Mg(2+)
  Function: Succinyl-CoA synthetase functions in the citric acid cycle (TCA), coupling the hydrolysis of succinyl-CoA to the synthesis of either ATP or GTP and thus represents the only step of substrate-level phosphorylation in the TCA. The beta subunit provides nucleotide specificity of the enzyme and binds the substrate succinate, while the binding sites for coenzyme A and phosphate are found in the alpha subunit.
  Evidence for the pathway: by sequence model
